14'-apo-beta-Carotenal (cpd04121) in ModelSEED biochemistry

formula C22H30O, charge 0, mass 310.0; SMILES CC1=C(/C=C/C(C)=C/C=C/C(C)=C/C=C/C=O)C(C)(C)CCC1; InChIKey NGISIFNAHMKVQR-SSRYJDFZSA-N

Synonyms: 14'-apo-beta,psi-carotenal; 14'-apo-beta-caroten-14'-al; 5,9-dimethyl-11-[(2,6,6-trimethyl-1-cyclohexenyl)]undeca-2,4,6, 8,10-pentaenal; beta-apo-14'-carotenal

KEGG C06734; MetaCyc 14-APO-BETA-CAROTENAL; ChEBI 17457

Formed in:
- O2 + 8'-apo-beta-Carotenol => 14'-apo-beta-Carotenal + 2-Methyl-6-oxohepta-2,4-dienal (rxn03629, EC 1.13.11.67, 1.13.12.12)
- O2 + 8'-apo-beta-Carotenol => 14'-apo-beta-Carotenal + 7-Hydroxy-6-methylhepta-3,5-dienal (rxn14139, EC 1.13.11.67, 1.13.12.12)